# DNA replication factor C complex, RFC1 variant
Organism: Homo sapiens
Complex Portal accession: CPX-415
Also called: DNA replication factor C complex; RFC; RFC complex; Activator 1 complex; RFC Heteropentamer
Assembly: Heteropentamer

DNA-dependent ATPase that functions with PCNA (CPX-538) to confer processivity on DNA polymerase delta. RFC uses the energy of ATP binding and hydrolysis to recruit PCNA to DNA, break one clamp interface, and topologically link the clamp to primed template DNA during the duplication of chromosomal DNA prior to cell division. After loading PCNA, RFC then dissociates, allowing PCNA to function with Pol-delta

Properties: RFC consists of five subunits in a spiral arrangement, each subunit being AAA+ family proteins, and the complex contains four ATP sites located at subunit interfaces. A cavity exists in the center of this protein spiral that accommodates double-stranded DNA. Conserved polar and positively charged residues line the cavity and interact with DNA. There is a gap between two subunits, RFC1 and RFC5, which may provide an exit path for single-stranded DNA from the central cavity.

Gene Ontology: ATP binding (GO:0005524); DNA-templated DNA replication (GO:0006261); DNA replication factor C complex (GO:0005663); DNA clamp loader activity (GO:0003689)

Components:
- RFC4 (Replication factor C subunit 4, UniProt P35249), 1 copy
- RFC2 (Replication factor C subunit 2, UniProt P35250), 1 copy
- RFC1 (Replication factor C subunit 1, UniProt P35251), 1 copy
- RFC5 (Replication factor C subunit 5, UniProt P40937), 1 copy
- RFC3 (Replication factor C subunit 3, UniProt P40938), 1 copy

Reactome: R-HSA-68436
Evidence: physical interaction evidence used in manual assertion (ECO:0000353); intact:EBI-1169835
References: PMID 15952889, PMID 9488738